cis-3,4-dihydrophenanthrene-3,4-diol dehydrogenase
KEGG ortholog K18257
Symbol: phdE
EC: 1.3.1.49

## Reactions catalysed
(+)-cis-3,4-Dihydrophenanthrene-3,4-diol + NAD+ <=> Phenanthrene-3,4-diol + NADH + H+ (R04151)

## Pathways
Polycyclic aromatic hydrocarbon degradation (map00624)
Metabolic pathways (map01100)
Degradation of aromatic compounds (map01220)

## Functional classification
Enzymes > 1. Oxidoreductases > 1.3  Acting on the CH-CH group of donors > 1.3.1  With NAD+ or NADP+ as acceptor > 1.3.1.49  cis-3,4-dihydrophenanthrene-3,4-diol dehydrogenase

## Cross-references
GO: 0018507

## References
Pagnout C et al. Isolation and characterization of a gene cluster involved in PAH degradation in Mycobacterium sp. strain SNP11: expression in Mycobacterium smegmatis mc(2)155. Res Microbiol 158:175-86 (2007) doi:10.1016/j.resmic.2006.11.002
